Primary breast tumors
Organism: Homo sapiens
Source: UniProt tissue, tissue

Members (5):
- CPNE3, ERBB2, FAIM2, KLK6, NEK2